(GalNAc)1 (GlcA)1 (GlcNAc)1 (Man)1 (Rib-ol)2 (Xyl)2 (P)3 (Ser/Thr)1
KEGG glycan G13097

## Properties
  Mass: 1517.1 (Ser/Thr)
  Composition: (GalNAc)1 (GlcA)1 (GlcNAc)1 (Man)1 (Rib-ol)2 (Xyl)2 (P)3 (Ser/Thr)1

## Pathways
  Mannose type O-glycan biosynthesis (map00515)
  Metabolic pathways (map01100)

## Modules
  O-glycan biosynthesis, mannose type (core M3) (M00872)
